salbB, Oxidoreductase (MITE MITE0000362; uniprot UPI0012386E32)

Reaction 1: other. SalbB catalyze guaninylation of cyclo-l-Trp-l-Leu (cWL)
  CC(C)C[C@@H]1NC(=O)[C@H](Cc2c[nH]c3ccccc23)NC1=O => CC(C)C[C@@H]1NC(=O)[C@@H]2C[C@]3(C4=NC5=NC(N)=NC(=O)C5=N4)c4ccccc4NC3N2C1=O
  reaction SMARTS: [#6:1]-[#6:2](-[#6:4]/[#6@:5]1-[#6:21](=[#8:22])-[#7:20]-[#6@@:9](/[#6:10]-[#6:11]2:[#6:19]3:[#6:14](:[#6:15]:[#6:16]:[#6:17]:[#6:18]:3):[#7:13]:[#6:12]:2)-[#6:7](=[#8:8])-[#7:6]-1)-[#6:3]>>[#6:3]-[#6:2](-[#6:4]/[#6@:5]1-[#6:21](=[#8:22])-[#7:20]2-[#6:12]3-[#7:13]-[#6:14]4:[#6:19](-[#6@@:11]-3(\[#6]3:[#7]:[#6]5:[#6](:[#6](:[#7]:[#6](:[#7]:5)-[#7])=[#8]):[#7]:3)-[#6:10]/[#6@:9]-2-[#6:7](=[#8:8])-[#7:6]-1):[#6:18]:[#6:17]:[#6:16]:[#6:15]:4)-[#6:1]
  evidence: Heterologous expression, Inference from genomic data and chemical structure; doi:10.1021/acs.jnatprod.4c00837

References: doi:10.1021/acs.jnatprod.4c00837